Organism: Homo sapiens

Complexes listed under this subunit:
[this subunit] x4 [PDB; PDB:4yad, PDB:4yax, PDB:4yab, PDB:4ybm, PDB:2yyn, PDB:4yat, PDB:5h1t, PDB:3o33]

Subunit: TRIM24